# MAGI3
Organism: Homo sapiens
Identifier: Q5TCQ9
Protein name: Membrane-associated guanylate kinase, WW and PDZ domain-containing protein 3

Regulation collected from pathway and interaction resources:
1. Signalling regulators without a cited paper, each activates MAGI3: CTNNB1 [KEGG]
2. AR (Androgen receptor) regulates transcription of MAGI3 [HTRIdb; PMID 20610535]
3. Binding partners, no direction known: ADGRB1 [DOMINO, HPRD, LMPID, SPIKE; PMID 10748157, 23782696]; ADRB1 [HPRD, IntAct, Lit-BM-17, SPIKE; PMID 16316992, 17145710]; FZD4 [CancerCellMap, Cui2007, HPRD, Wang; PMID 15195140]; FZD7 [CancerCellMap, Cui2007, HPRD, Wang; PMID 15195140]; GRIN2B [DOMINO, HPRD, SPIKE; PMID 10748157]; NRCAM [HPRD, SPIKE; PMID 12421765, 17145710]; PLXNB3 [HPRD, SPIKE; PMID 12421765, 17145710]; PTPRB [HPRD, Lit-BM-17; PMID 12615970]; TGFA [DOMINO, HPRD, SPIKE; PMID 15652357]; VANGL2 [Cui2007, HPRD, Wang; PMID 15195140]

Intercellular roles and location: intracellular, plasma membrane, tight junction